Succinylcholine
Erythrocebus patas, Comparative Toxicogenomics Database, MeSH D013390

Interactions in context:
- BCHE protein results in increased hydrolysis of Succinylcholine (PMID 4985882)
- Isoflurophate inhibits the reaction [BCHE protein results in increased hydrolysis of Succinylcholine] (PMID 4985882)
- Succinylcholine inhibits the reaction [BCHE protein results in increased hydrolysis of butyrylcholine] (PMID 4985882)
- Tetraisopropylpyrophosphamide inhibits the reaction [BCHE protein results in increased hydrolysis of Succinylcholine] (PMID 4985882)
